One subsystem of Published model mus_musculus, a genome-scale metabolic model of an organism that the file does not name: 8 reactions.
The model file names no subsystems; reactions are grouped by the subsystem or pathway that their identifiers have in BiGG, VMH, KEGG or MetaCyc, so a group may be only a fragment of its pathway.

reaction | equation | compartment | EC | gene rule | PMID
trans-3-Chloro-2-propene-1-ol:NAD+ oxidoreductase | trans-3-Chloro-2-propene-1-ol => 2 H+ + 3-Chloroallyl aldehyde | cytosol | - | - | -
rxn03552 | H2O + 3-Chloroallyl aldehyde => 2 H+ + trans-3-Chloroacrylic acid | cytosol | - | - | -
cis-3-Chloro-2-propene-1-ol:NAD+ oxidoreductase | cis-3-Chloro-2-propene-1-ol => 2 H+ + cis-3-Chloroallyl aldehyde | cytosol | - | - | -
rxn06890 | H2O + cis-3-Chloroallyl aldehyde => 2 H+ + cis-3-Chloroacrylic acid | cytosol | - | - | -
rxn03552 | H2O_mt [cytosol] + 3-Chloroallyl aldehyde_mt [mitochondria] => 2 H+_mt [cytosol] + trans-3-Chloroacrylic acid_mt [mitochondria] | several | - | - | -
rxn06890 | H2O_mt [cytosol] + cis-3-Chloroallyl aldehyde_mt [mitochondria] => 2 H+_mt [cytosol] + cis-3-Chloroacrylic acid_mt [mitochondria] | several | - | - | -
rxn03653 | Ethylene oxide => NADH + Acetyl-CoA + H+ | cytosol | - | - | -
ethylene oxide hydrolase | H2O + Ethylene oxide => Ethylene glycol | cytosol | - | - | -

Subsystem: Chloroalkane and chloroalkene degradation